# MON1-CCZ1B guanyl-nucleotide exchange factor complex, MON1B variant
Organism: Homo sapiens
Complex Portal accession: CPX-8166
Also called: Mon1-Ccz1-C18orf8 complex; MCC complex

Guanyl-nucleotide exchange factor complex required to activate the endosomal GTPase RAB7A/B (P51149/Q96AH8). The complex is recruited to endosomal membranes by phosphatidylinositol 3-phosphate and its activation of RAB7 drives RAB5 (P20339/P61020)-to-RAB7 conversion, endosome maturation and fusion with the vacuolar/lysosomal compartment. RAB7 activation additionally causes NPC1 (O15118)-dependent lysosomal cholesterol export.

Gene Ontology: Mon1-Ccz1 complex (GO:0035658); guanyl-nucleotide exchange factor activity (GO:0005085); GTPase activator activity (GO:0005096); late endosome (GO:0005770)

Components:
- CCZ1B (Vacuolar fusion protein CCZ1 homolog B, UniProt P86790)
- MON1B (Vacuolar fusion protein MON1 homolog B, UniProt Q7L1V2)
- RMC1 (Regulator of MON1-CCZ1 complex, UniProt Q96DM3)

Evidence: biological system reconstruction evidence based on paralogy evidence used in manual assertion (ECO:0005546)
References: PMID 33144569